A lipid-related gene of Homo sapiens (LIPID MAPS Proteome Database).

Similarity: Belongs to the neutral ceramidase family.
Similarity: Belongs to the neutral ceramidase family. {ECO:0000305}.
Tissue Specificity: Ubiquitous. Expression is reduced with increasing age and in late-onset Alzheimer disease (LOAD) patients. This reduction is even more pronounced in patients with an affected mother.
Tissue Specificity: Ubiquitous. Expression is reduced with increasing age and in late-onset Alzheimer disease (LOAD) patients. This reduction is even more pronounced in patients with an affected mother. {ECO:0000269 PubMed:17334805}.
Domains: Neutral/alkaline nonlysosomal ceramidase

Together, these records describe ASAH2B, N-acylsphingosine amidohydrolase (non-lysosomal ceramidase) 2B (Homo sapiens).